Reaction: a 2-acyl-sn-glycero-3-phosphoethanolamine + Fatty acid = phosphatidylethanolamine + H2O
Not balanced or not checked.
Compounds:
- a 2-acyl-sn-glycero-3-phosphoethanolamine (MNXM101606; chebi:65213), C6H13NO7P*, charge 0, SMILES [*]C(=O)O[C@H](CO)COP(=O)([O-])OCC[NH3+]
- Fatty acid (MNXM739606; keggC:C00162), CHO2*, charge 0, SMILES [*]C(=O)O
- phosphatidylethanolamine (MNXM115; chebi:16038), C7H12NO8P*2, charge 0, SMILES [*]C(=O)OCC(COP(=O)(O)OCCN)OC([*])=O
- H2O (WATER; mnx:WATER), H2O, charge 0, SMILES [H]O[H]

The same reaction in each source database:
- KEGG: Phosphatidylethanolamine + H2O <=> 2-Acyl-sn-glycero-3-phosphoethanolamine + Fatty acid

Names: phosphatidylethanolamine 1-acylhydrolase; phospholipase A1
EC numbers: 3.1.1.32 (phospholipase A1)
Source identifiers: KEGG R02054
MetaNetX MNXR147508
